MNXR129752: glutaryl-CoA dehydrogenase (ETF)

Reaction: butanoyl-CoA (MNXM1104300) + Electron-transferring flavoprotein (MNXM2228) = CO2 (MNXM13) + Reduced electron-transferring flavoprotein (MNXM162270) + trans-Prop-2-enoyl-CoA (MNXM169287)
Not balanced or not checked.
Compounds:
- butanoyl-CoA (MNXM1104300; chebi:57371), C25H38N7O17P3S, charge -4, SMILES CCCC(=O)SCCNC(=O)CCNC(=O)[C@H](O)C(C)(C)COP(=O)([O-])OP(=O)([O-])OC[C@H]1O[C@@H](N2C=NC3=C2N=CN=C3N)[C@H](O)[C@@H]1OP(=O)([O-])[O-]
- Electron-transferring flavoprotein (MNXM2228; keggC:C04253)
- CO2 (MNXM13; chebi:16526), CO2, charge 0, SMILES O=C=O
- Reduced electron-transferring flavoprotein (MNXM162270; keggC:C04570)
- trans-Prop-2-enoyl-CoA (MNXM169287; sabiorkM:25380)
EC numbers: 1.3.8.6 (glutaryl-CoA dehydrogenase (ETF))

The same reaction in each source database:
- SABIO-RK 10477: Butanoyl-CoA + Electron-transferring flavoprotein = CO2 + Reduced electron-transferring flavoprotein + trans-Prop-2-enoyl-CoA
